GHR: innate immunity interactions
Curated in InnateDB. Organism: Homo sapiens.

Complex of 3 interactors (physical association). anti bait coimmunoprecipitation, epithelial cell, prostate cancer cell line, PMID 25211187
GH1 interacts with GHR (physical association). x-ray crystallography, PMID 21889455
GHR interacts with CISH (physical association). pull down, kidney, PMID 10585430; affinity chromatography technology, PMID 10585430
GHR interacts with IGF1R (physical association). anti bait coimmunoprecipitation, epithelial cell, prostate cancer cell line, PMID 25211187
GHR physically interacts with SOCS2 (physical interaction). gst pull down, PMID 12135564; competition binding, PMID 12135564; enzymatic study, PMID 21980433; pull down, PMID 10585430; pull down, PMID 12135564
PLCG1 interacts with GHR (physical association). peptide array, PMID 17474147